dabogratinib
Type: synthetic organic

Targets:
- fibroblast growth factor receptor 1 [FGFR1] (inhibitor, inhibition; pIC50 6.6; human; PMID 39258897)
- fibroblast growth factor receptor 2 [FGFR2] (inhibitor, inhibition; pIC50 6.8; human; PMID 39258897)
- fibroblast growth factor receptor 3 [FGFR3] (inhibitor, inhibition, selective; pIC50 8.0; human; PMID 39258897)
- fibroblast growth factor receptor 4 [FGFR4] (inhibitor, inhibition; pIC50 6.4; human; PMID 39258897)